MNXR174503: O-phthalyl amidase

Reaction: phthalate (MNXM1245) + a substituted amine (MNXM12468) = A-PHTHALYLAMIDE (MNXM490927) + H2O (WATER)
Not balanced or not checked.
Compounds:
- phthalate (MNXM1245; chebi:17563), C8H4O4, charge -2, SMILES O=C([O-])C1=CC=CC=C1C(=O)[O-]
- a substituted amine (MNXM12468; metacycM:SUBSTITUTED-AMINE), H5N*, charge 0, SMILES [H]N([H])[*]([H])([H])[H]
- A-PHTHALYLAMIDE (MNXM490927; seedM:cpd22226), C8H5NO3*, charge -1, SMILES [*]NC(=O)C1=CC=CC=C1C(=O)[O-]
- H2O (WATER; mnx:WATER), H2O, charge 0, SMILES [H]O[H]
EC numbers: 3.5.1.79 (phthalyl amidase)

The same reaction in each source database:
- ModelSEED rxn18170 (O-phthalyl amidase; 3.5.1.79-RXN.c; phthalyl amidase; phthalyl-amide amidohydrolase): H2O + A-PHTHALYLAMIDE = Phthalate + Substituted amine
